Reaction: chorismate (MNXM337) = prephenate (MNXM737312)
Mass and charge balanced.
Compounds:
- chorismate (MNXM337; chebi:29748), C10H8O6, charge -2, SMILES C=C(O[C@@H]1C=C(C(=O)[O-])C=C[C@H]1O)C(=O)[O-]
- prephenate (MNXM737312; chebi:29934), C10H8O6, charge -2, SMILES O=C([O-])C(=O)C[C@]1(C(=O)[O-])C=C[C@@H](O)C=C1

The same reaction in each source database:
- BiGG: Prephenate = Chorismate
- KEGG: Chorismate <=> Prephenate
- MetaCyc: chorismate <=> prephenate
- Rhea: chorismate = prephenate
- SABIO-RK: Chorismate = Prephenate
- ModelSEED: Chorismate = Prephenate
- VMH: chorismate => Prephenate

Names: Chorismate mutase; chorismate pyruvatemutase; Chorismate pyruvatemutase; R01715; chorismate mutase; chorismatemutase; hydroxyphenylpyruvate synthase; putative chorismate mutase; CHORISMATEMUT-RXN.d; rxn218_m
EC numbers: 5.4.99.5 (chorismate mutase)
Source identifiers: BiGG CHORM, BiGG CHRM, KEGG R01715, MetaCyc CHORISMATEMUT-RXN, Rhea 13897, SABIO-RK 1827, ModelSEED rxn01256, ModelSEED rxn19309, ModelSEED rxn33299, VMH CHORM
MetaNetX MNXR153200
